MNXR153159: CDP-diacylglycerol:myo-inositol 3-phosphatidyltransferase

Reaction: CMP + 2 H(+) + 1-Phosphatidyl-D-myo-inositol = CDP-diacylglycerol + myo-inositol
Mass and charge balanced.
EC numbers: 2.7.8.11 (CDP-diacylglycerol--inositol 3-phosphatidyltransferase)

The same reaction in each source database:
- KEGG R01802 (CDP-diacylglycerol:myo-inositol 3-phosphatidyltransferase): CDP-diacylglycerol + myo-Inositol <=> CMP + 1-Phosphatidyl-D-myo-inositol
